butein 4'-glucoside (cpd24777) in ModelSEED biochemistry

formula C21H22O10, charge 0, mass 434.0; SMILES O=C(/C=C/c1ccc(O)c(O)c1)c1ccc(O[C@@H]2O[C@H](CO)[C@@H](O)[C@H](O)[C@H]2O)cc1O; InChIKey QMVODIKHHIRSGI-RWGOFXMDSA-N

Synonyms: butein 4'-beta-D-glucoside; coreopsin

MetaCyc CPD-7390

Formed in:
- Butein + UDP-GLUCOSE => UDP + H+ + butein 4'-glucoside (rxn24566, EC 2.4.1.-)
- UDP-glucose + Butein => UDP + H+ + butein 4'-glucoside (rxn37345, EC 2.4.1.-)
Consumed in:
- O2 + butein 4'-glucoside + Donor-H2 <=> 2 H2O + Acceptor + sulfuretin 6-glucoside (rxn44812, EC 1.21.3.6)
- O2 + butein 4'-glucoside => H2O + Aureusidin 6-O-glucoside (rxn48192)